MNXR161215: Phospholipid: diacylglycerol acyltransferase (16:1(9Z)/20:4(5Z,8Z,11Z,14Z)/16:0)

Reaction: 1,2-Diacyl-sn-glycerol(16:1(9Z)/20:4(5Z,8Z,11Z,14Z)) (MNXM1091528) + Phosphatidylcholine(18:0/16:0) (MNXM1093749) = 1-18:0-2-lysophosphatidylcholine (MNXM1091651) + Triacylglycerol (16:1(9Z)/20:4(5Z,8Z,11Z,14Z)/16:0) (MNXM1094199)
Not balanced or not checked.

The same reaction in each source database:
- BiGG PLDAGAT_HDE_ARA_PALM_PC_4_c (Phospholipid: diacylglycerol acyltransferase (16:1(9Z)/20:4(5Z,8Z,11Z,14Z)/16:0)): 1-18:0-2-lysophosphatidylcholine + Triacylglycerol (16:1(9Z)/20:4(5Z,8Z,11Z,14Z)/16:0) = Phosphatidylcholine(18:0/16:0) + 1,2-Diacyl-sn-glycerol(16:1(9Z)/20:4(5Z,8Z,11Z,14Z))
